Tricarboxylic acid cycle in Marinobacter nauticus (strain ATCC 700491 / DSM 11845 / VT8) (Marinobacter aquaeolei)

Class: Carbohydrate metabolism

Sub-pathway: succinate from succinyl-CoA (ligase route)
Step 1 of 1: Succinate--CoA ligase [ADP-forming] subunit beta, gene sucC (Maqu_1157), UniProt A1TZS9, EC 6.2.1.5
  succinyl-CoA + ADP + phosphate => succinate + ATP + CoA [RHEA:17661]
  succinyl-CoA + GDP + phosphate => GTP + succinate + CoA [RHEA:22120]
  Cofactors: Mg(2+)
  Function: Succinyl-CoA synthetase functions in the citric acid cycle (TCA), coupling the hydrolysis of succinyl-CoA to the synthesis of either ATP or GTP and thus represents the only step of substrate-level phosphorylation in the TCA. The beta subunit provides nucleotide specificity of the enzyme and binds the substrate succinate, while the binding sites for coenzyme A and phosphate are found in the alpha subunit.
  Evidence for the pathway: by sequence model
